Organism: Xanthobacter versatilis

Sub-pathway: L-threonine from L-aspartate
Step 4 of 5: Homoserine kinase, gene thrB (Xaut_2356), UniProt A7IHV6, EC 2.7.1.39
  L-homoserine + ATP = O-phospho-L-homoserine + ADP + H(+) [RHEA:13985]
  Evidence for the pathway: by sequence model

Pathway: L-threonine biosynthesis (amino-acid biosynthesis) in Xanthobacter versatilis.
